SR 144528
Mus musculus, Comparative Toxicogenomics Database, MeSH C110630

SR 144528 binds to protein:
- Cnr2 (PMID 10688601)

Interactions in context:
- SR 144528 inhibits the reaction [celastrol inhibits the reaction [Folic Acid results in increased expression of ACTA2 protein]] (PMID 29789558)
- SR 144528 inhibits the reaction [Dronabinol results in increased expression of CNP protein] (PMID 32956517)
- SR 144528 affects the reaction [Ethanol affects the expression of CNR1 protein] (PMID 39251147)
- SR 144528 inhibits the reaction [[anandamide binds to and results in increased activity of CNR1 protein] inhibits the reaction [Lipopolysaccharides results in increased transport of Nitric Oxide]] (PMID 11891798)
- SR 144528 affects the reaction [Ethanol affects the expression of CNR2 protein] (PMID 39251147)
- SR 144528 binds to and results in decreased activity of CNR2 protein (PMID 27194477)
- SR 144528 inhibits the reaction [celastrol inhibits the reaction [Folic Acid results in increased expression of FN1 protein]] (PMID 29789558)
- SR 144528 inhibits the reaction [Dronabinol results in increased expression of GATA3 mRNA] (PMID 14741435)
- SR 144528 inhibits the reaction [1,1-dimethylbutyl-1-deoxy-Delta(9)-THC promotes the reaction [Lipopolysaccharides results in increased secretion of IL10 protein]] (PMID 15821753)
- SR 144528 inhibits the reaction [1,1-dimethylbutyl-1-deoxy-Delta(9)-THC inhibits the reaction [Lipopolysaccharides results in increased secretion of IL12B protein]] (PMID 15821753)
- [Rimonabant co-treated with SR 144528] inhibits the reaction [OMDM-1 cpd inhibits the reaction [Lipopolysaccharides results in increased secretion of IL1B protein]] (PMID 15748152)
- SR 144528 inhibits the reaction [OMDM-1 cpd inhibits the reaction [Lipopolysaccharides results in increased secretion of IL1B protein]] (PMID 15748152)
- SR 144528 inhibits the reaction [Dronabinol results in increased expression of MAG protein] (PMID 32956517)
- SR 144528 inhibits the reaction [Dronabinol results in increased phosphorylation of MAPK8 protein] (PMID 24184660)
- SR 144528 inhibits the reaction [Dronabinol results in increased phosphorylation of MAPK9 protein] (PMID 24184660)
- SR 144528 inhibits the reaction [Dronabinol results in increased expression of MOG protein] (PMID 32956517)
- [Rimonabant co-treated with SR 144528] inhibits the reaction [OMDM-1 cpd inhibits the reaction [Lipopolysaccharides results in increased expression of NOS2 protein]] (PMID 15748152)
- SR 144528 inhibits the reaction [(3R)-((2,3-dihydro-5-methyl-3-((4-morpholinyl)methyl)pyrrolo-(1,2,3-de)-1,4-benzoxazin-6-yl)(1-naphthalenyl))methanone results in decreased expression of and results in decreased secretion of VEGFA protein] (PMID 15313899)

Effects on cell and tissue processes:
- [SR 144528 binds to and results in decreased activity of CNR2 protein] promotes the reaction [Colforsin results in increased activation of adenylate cyclase activity], in HEK293 Cells (PMID 27194477)
- [SR 144528 binds to and results in decreased activity of CNR2 protein] promotes the reaction [[Colforsin results in increased activation of adenylate cyclase activity] which results in increased abundance of Cyclic AMP], in HEK293 Cells (PMID 27194477)
- [SR 144528 binds to and results in decreased activity of CNR2 protein] which results in decreased adenylate cyclase-inhibiting G protein-coupled acetylcholine receptor signaling pathway, in HEK293 Cells (PMID 27194477)
- SR 144528 inhibits the reaction [Dronabinol results in increased cell death], in Macrophages, Cell Line (PMID 24184660)
- [SR 144528 co-treated with Cannabidiol] results in decreased cellular metabolic process, in Mammary Glands, Animal, Cell Line, Tumor (PMID 24910342)
- SR 144528 inhibits the reaction [resorcinol analog results in decreased cellular metabolic process], in Mammary Glands, Animal, Cell Line, Tumor (PMID 24910342)
- SR 144528 inhibits the reaction [[Morphine co-treated with MJN110] results in decreased detection of mechanical stimulus involved in sensory perception of pain], in Foot (PMID 26791602)
- SR 144528 inhibits the reaction [[Morphine co-treated with MJN110] results in decreased detection of temperature stimulus involved in sensory perception of pain], in Foot (PMID 26791602)
- SR 144528 inhibits the reaction [(3R)-((2,3-dihydro-5-methyl-3-((4-morpholinyl)methyl)pyrrolo-(1,2,3-de)-1,4-benzoxazin-6-yl)(1-naphthalenyl))methanone inhibits the reaction [[amyloid beta-protein (25-35) results in increased import into cell] which results in increased uptake of Ethidium]], in Hippocampus, Astrocytes (PMID 27757991)
- SR 144528 inhibits the reaction [(3R)-((2,3-dihydro-5-methyl-3-((4-morpholinyl)methyl)pyrrolo-(1,2,3-de)-1,4-benzoxazin-6-yl)(1-naphthalenyl))methanone inhibits the reaction [[amyloid beta-protein (25-35) results in increased import into cell] which results in increased uptake of Ethidium]], in CA1 Region, Hippocampal, Pyramidal Cells (PMID 27757991)
- SR 144528 inhibits the reaction [methanandamide inhibits the reaction [[amyloid beta-protein (25-35) results in increased import into cell] which results in increased uptake of Ethidium]], in Hippocampus, Astrocytes (PMID 27757991)
- [SR 144528 co-treated with iodoresiniferatoxin] promotes the reaction [bisphenol A results in increased inhibin B complex], in Sertoli Cells, Cells, Cultured (PMID 33256105)
- SR 144528 promotes the reaction [bisphenol A results in increased inhibin B complex], in Sertoli Cells, Cells, Cultured (PMID 33256105)
- SR 144528 inhibits the reaction [1,1-dimethylbutyl-1-deoxy-Delta(9)-THC inhibits the reaction [Lipopolysaccharides results in increased leukocyte cell-cell adhesion]], in Cerebral Veins, Endothelial Cells (PMID 22442067)
- SR 144528 inhibits the reaction [1-(4-(1,1-dimethylheptyl)-2,6-dimethoxyphenyl)-3-methylcyclohexanol inhibits the reaction [Lipopolysaccharides results in increased leukocyte cell-cell adhesion]], in Cerebral Veins, Endothelial Cells (PMID 22442067)
- adelmidrol inhibits the reaction [[SR 144528 co-treated with dinitrobenzenesulfonic acid] results in increased leukocyte migration involved in inflammatory response], in Colon (PMID 27625036)
- [SR 144528 co-treated with dinitrobenzenesulfonic acid] results in increased leukocyte migration involved in inflammatory response, in Colon (PMID 27625036)
- SR 144528 inhibits the reaction [Dronabinol results in increased MAP kinase activity], in Macrophages, Cell Line (PMID 24184660)
- SR 144528 inhibits the reaction [Dronabinol results in increased myelination], in White Matter (PMID 32956517)
- [Rimonabant co-treated with SR 144528] inhibits the reaction [(3R)-((2,3-dihydro-5-methyl-3-((4-morpholinyl)methyl)pyrrolo-(1,2,3-de)-1,4-benzoxazin-6-yl)(1-naphthalenyl))methanone inhibits the reaction [amyloid beta-protein (25-35) results in increased neuron death]], in CA1 Region, Hippocampal, Pyramidal Cells (PMID 27757991)
- [Rimonabant co-treated with SR 144528] inhibits the reaction [glyceryl 2-arachidonate inhibits the reaction [amyloid beta-protein (25-35) results in increased neuron death]], in CA1 Region, Hippocampal, Pyramidal Cells (PMID 27757991)
- [Rimonabant co-treated with SR 144528] inhibits the reaction [methanandamide inhibits the reaction [amyloid beta-protein (25-35) results in increased neuron death]], in CA1 Region, Hippocampal, Pyramidal Cells (PMID 27757991)
- SR 144528 inhibits the reaction [(3R)-((2,3-dihydro-5-methyl-3-((4-morpholinyl)methyl)pyrrolo-(1,2,3-de)-1,4-benzoxazin-6-yl)(1-naphthalenyl))methanone inhibits the reaction [amyloid beta-protein (25-35) results in increased neuron death]], in CA1 Region, Hippocampal, Pyramidal Cells (PMID 27757991)
- SR 144528 inhibits the reaction [glyceryl 2-arachidonate inhibits the reaction [amyloid beta-protein (25-35) results in increased neuron death]], in CA1 Region, Hippocampal, Pyramidal Cells (PMID 27757991)
- SR 144528 inhibits the reaction [methanandamide inhibits the reaction [amyloid beta-protein (25-35) results in increased neuron death]], in CA1 Region, Hippocampal, Pyramidal Cells (PMID 27757991)
- SR 144528 inhibits the reaction [Dronabinol results in increased oligodendrocyte differentiation], in Corpus Callosum, Oligodendroglia (PMID 32956517)
- SR 144528 inhibits the reaction [ridaifen-B inhibits the reaction [Lipopolysaccharides results in increased positive regulation of nitric oxide biosynthetic process]], in RAW 264.7 Cells (PMID 29906493)
- SR 144528 inhibits the reaction [tetrahydrocannabivarin 9 inhibits the reaction [lipopolysaccharide, Escherichia coli O111 B4 results in increased positive regulation of nitric oxide biosynthetic process]], in Macrophages, Peritoneal (PMID 27498155)
- SR 144528 inhibits the reaction [1-pentyl-3-(1-naphthoyl)indole results in decreased positive regulation of response to external stimulus], in Body Regions (PMID 27449567)
- SR 144528 inhibits the reaction [Dronabinol inhibits the reaction [enterotoxin B, staphylococcal results in increased positive regulation of T cell proliferation]], in Lymph Nodes, CD4-Positive T-Lymphocytes (PMID 27268054)
- SR 144528 inhibits the reaction [1-pentyl-3-(1-naphthoyl)indole results in increased reflex], in Eyelids (PMID 27449567)
- SR 144528 inhibits the reaction [[Ethanol affects response to Gram-negative bacterium] which results in increased expression of IL1B protein], in Lung (PMID 39251147)
- SR 144528 inhibits the reaction [[Ethanol affects response to Gram-negative bacterium] which results in increased expression of IL6 protein], in Lung (PMID 39251147)
- SR 144528 inhibits the reaction [[Ethanol affects response to Gram-negative bacterium] which results in increased expression of TNF protein], in Lung (PMID 39251147)
- SR 144528 inhibits the reaction [1-pentyl-3-(1-naphthoyl)indole affects startle response], in Body Regions (PMID 27449567)
- SR 144528 inhibits the reaction [(3R)-((2,3-dihydro-5-methyl-3-((4-morpholinyl)methyl)pyrrolo-(1,2,3-de)-1,4-benzoxazin-6-yl)(1-naphthalenyl))methanone inhibits the reaction [[amyloid beta-protein (25-35) results in increased wide pore channel activity] which results in increased uptake of Ethidium]], in Hippocampus, Astrocytes (PMID 27757991)
- SR 144528 inhibits the reaction [(3R)-((2,3-dihydro-5-methyl-3-((4-morpholinyl)methyl)pyrrolo-(1,2,3-de)-1,4-benzoxazin-6-yl)(1-naphthalenyl))methanone inhibits the reaction [[amyloid beta-protein (25-35) results in increased wide pore channel activity] which results in increased uptake of Ethidium]], in CA1 Region, Hippocampal, Pyramidal Cells (PMID 27757991)
- SR 144528 inhibits the reaction [methanandamide inhibits the reaction [[amyloid beta-protein (25-35) results in increased wide pore channel activity] which results in increased uptake of Ethidium]], in Hippocampus, Astrocytes (PMID 27757991)
